ACAA2 (Homo sapiens): relations recorded in KEGG
Pathway Commons derived these pairs by rule from the database's reactions. Any PMIDs belong to those reactions, and may not test the pair.

ACAA2 catalyses a step that follows the step catalysed by ACAA1 [PMID 18371312]; ACOT12 [PMID 18371312]; ACOT4 [PMID 16940157, 18371312]; AWAT2 [PMID 18371312]; CHAT [PMID 18371312]; DLAT [PMID 2198287, 3174635, 4721607, 8241273, 9045657, 16049940 and 1 more]; ELOVL6 [PMID 11567032, 18371312]; GCAT [PMID 2263504, 3536927, 4721607, 7649996, 7775433, 7923814 and 14 more]; GNPAT [PMID 9536089, 18371312]; GNPNAT1 [PMID 18371312]; LPCAT3 [PMID 18371312]; LPGAT1; MBOAT1 [PMID 18371312]; MBOAT7 [PMID 18371312]; SOAT1 [PMID 8407899, 8584017, 9020103, 9857049, 15850387, 18371312]; TAFAZZIN.
ACAA2 catalyses a step that precedes the step catalysed by AACS; AASDHPPT; ACAA1 [PMID 3597357, 4062874, 9469587, 9819701, 10407780, 10502673 and 1 more]; ACOT12 [PMID 18371312]; AWAT2; CHAT [PMID 18371312]; DLAT [PMID 2198287, 3174635, 4721607, 8241273, 9045657, 16049940 and 1 more]; ELOVL6 [PMID 6361812, 8132483, 14598172, 20195903, 20490924]; GCAT [PMID 3536927, 4721607, 7649996, 7775433, 7923814, 8241273 and 13 more]; GNPNAT1 [PMID 18371312]; SOAT1.